Organism: Amoebophilus asiaticus (strain 5a2)

Member: Elongation factor P, gene efp (Aasi_0714), UniProt B3ES99
  Location: Cytoplasm
  Function: Involved in peptide bond synthesis. Stimulates efficient translation and peptide-bond synthesis on native or reconstituted 70S ribosomes in vitro. Probably functions indirectly by altering the affinity of the ribosome for aminoacyl-tRNA, thus increasing their reactivity as acceptors for peptidyl transferase.
  Evidence for the pathway: by sequence model

Pathway: polypeptide chain elongation (protein biosynthesis) in Amoebophilus asiaticus (strain 5a2).
